Automatic matches of the figure's words to Homo sapiens gene names (unchecked): C2, C3, CR2

Caption: Mechanistic studies (R = o-carboranyl group). (a) Plausible reaction pathway and selected optimized molecular structures in the gas phase calculated at the PBE0-D3/Def2-TZVPD­(Cu) and Def2-TZVP­(others) level. Selected atoms (Li: purple; B: pink; C: gray; O: red; Cu: orange; Br: reddish brown) and relative Gibbs free energies (kcal mol–1) with respect to [Li/Cu-1 + 2 PhBr] are shown. (b) Isolation of Li/Cu-2 and Li/Cu-3. Their molecular structures, determined via SC-XRD analyses, are shown with thermal ellipsoids at 30% probability (THF molecules in Li/Cu-3 are omitted for clarity). (c) Relative Gibbs free energies of {[Li­(thf)3(L)]­[CuR2] + THF + L}, {[Li­(thf)4]­[Cu­(L)­R2] + L}, {[Li­(thf)3(L)]­[Cu­(L)­R2] + THF}, and {[Li­(thf)2(L)2]­[CuR2] + 2 THF} with respect to [Li/Cu-1 + 2 L]. (d) Optimized gas-phase structure of TS OA1 -v4 and its relative Gibbs free energy with respect to [Li/Cu-1 + 2 PhCN]
Paper: An Isolated Lithium ortho-Carboranyl
Cuprate Complex for the Synthesis of Multiple-Carborane-Substituted
Arenes from (Hetero)Aryl Bromides and Chlorides. Yusei Hisata, et al. J Am Chem Soc. 2025 Oct 01;147(41). PMC12532192, F5
Pathway figure: Mechanistic studies (R = o-carboranyl group)
